Importance of cytokine signalling for CD4+ T-cell differentiation
Regulation of CD4+ T-cell polarization by suppressor of cytokine signalling proteins. Camille A Knosp, et al. Immunology. 2012 Feb;135(2):101-111. PMC3277712, F1

Importance of cytokine signalling for CD4+ T-cell differentiation. (a) Diagrammatic representation of polarization of naive CD4+ T cells towards some of the CD4+ T-cell lineages identified in the mouse. Master regulators are represented in red, polarizing cytokines in orange and cytokines associated with each subset in blue. Red and green boxes identify pro-inflammatory and anti-inflammatory subsets, respectively. (b) Regulation of janus kinase–signal transducer and activator of transcription (JAK-STAT) pathway by suppressor of cytokine signalling (SOCS) proteins. Upon cytokine binding, receptor hetero-dimerization (1) induces JAKs auto-activation (2) which phosphorylate STATs docking sites on the receptor (3). After their recruitment (4), STATs are subsequently phosphorylated by JAKs (5), which promotes their dimerization and translocation to the nucleus (6). SOCS genes are induced following STAT activation (7), and prevent STAT activation either by inhibiting JAK (8), or by competing for STAT docking sites (9). SOCS also mediate JAK ubiquitination, and so target them for proteasomal degradation (10).

Possible Homo sapiens genes, matched automatically to the figure's text: CD4, FOXP3, IL6, GATA3, SS3
